MNXR120773: reaction in the MetaNetX namespace

Reaction: a phthiodiolone + H(+) + NADPH = a phthiotriol + NADP(+)
Mass and charge balanced.
Compounds:
- a phthiodiolone (MNXM163724; metacycM:Phthiodiolones), C26H50O3*2, charge 0, SMILES [*]CCCCCCCCCCCCCCC[C@@H](O)C[C@H](O)CCCC[C@H](C)C(=O)C[*]
- H(+) (MNXM1; mnx:PROTON), H, charge 1, SMILES [H+]
- NADPH (MNXM738702; chebi:57783), C21H26N7O17P3, charge -4, SMILES NC(=O)C1=CN([C@@H]2O[C@H](COP(=O)([O-])OP(=O)([O-])OC[C@H]3O[C@@H](N4C=NC5=C4N=CN=C5N)[C@H](OP(=O)([O-])[O-])[C@@H]3O)[C@@H](O)[C@H]2O)C=CC1
- a phthiotriol (MNXM164491; metacycM:Phthiotriols), C26H52O3*2, charge 0, SMILES [*]CCCCCCCCCCCCCCC[C@@H](O)C[C@H](O)CCCC[C@H](C)[C@H](O)C[*]
- NADP(+) (MNXM5; chebi:58349), C21H25N7O17P3, charge -3, SMILES NC(=O)C1=CC=C[N+]([C@@H]2O[C@H](COP(=O)([O-])OP(=O)([O-])OC[C@H]3O[C@@H](N4C=NC5=C4N=CN=C5N)[C@H](OP(=O)([O-])[O-])[C@@H]3O)[C@@H](O)[C@H]2O)=C1
EC numbers: 1.1.1.M11

The same reaction in each source database:
- MetaCyc RXN-17244: a phthiotriol + NADP+ = a phthiodiolone + NADPH + H+
